dextranase (EC 3.2.1.11): catalytic mechanism

Dextranase catalyzes the hydrolysis of the alpha-1,6-glycosidic linkage in dextran polymers. The enzyme cleaves the linkages within the dextran molecule and releases shorter isomaltosaccharides. Belongs to the glycosyl hydrolase 49 family.
Reference protein: Dextranase, DEX (P48845) of Talaromyces minioluteus (Filamentous fungus) (Penicillium minioluteum)
Reaction: isomaltose (CHEBI:28189) + water (CHEBI:15377) => alpha-D-glucose (CHEBI:17925) + D-glucopyranose (CHEBI:4167)

Mechanism proposal 1 (rating 3 of 3): Studies show the reaction proceeds by a single displacement mechanism with anomeric inversion. In this mechanism, Asp395 functions as a general acid, donating a proton to the oxygen of the glycosidic bond between the glucose units in the -1 and +1 position. A carbonium ion intermediate subsequently forms, and is further attacked by an activated water molecule, forming the products. Asp376 acts as a general base activating the nucleophilic water molecule.
Step 1. Asp395 donates a proton to the oxygen of the glycosidic bond, this promotes the cleavage of the bond and the formation of a carbonium ion intermediate.
Step 2. The carbonium ion intermediate can be stabilized by movement of electrons from the neighboring oxygen.
Step 3. Asp376 activates a water molecule for nucleophilic attack on the ion and another glucose unit is produced.
Step 4. Inferred reaction step- native state of the enzyme is regenerated.
Chemical components: bimolecular nucleophilic addition, overall product formed, native state of enzyme regenerated, electron transfer, heterolysis, overall reactant used, proton transfer
References: Crystal Structure of Aspergillus niger Isopullulanase, a Member of Glycoside Hydrolase Family 49 (PMID:18155243); Dextranase from Penicillium minioluteum (PMID:12962629); Insights into the reaction mechanism of glycosyl hydrolase family 49. Site-directed mutagenesis and substrate preference of isopullulanase (PMID:15560783); Identification of Catalytic Amino Acid Residues by Chemical Modification in Dextranase. (PMID:26907761)

Catalytic residues:
- Asp410 (Asp376 in PDB 1ogo chain X, CATH 2.160.20.10): activator, increase nucleophilicity, proton acceptor, proton donor
- Asp429 (Asp395 in PDB 1ogo chain X, CATH 2.160.20.10): promote heterolysis, proton acceptor, proton donor
